Pathway: CTP biosynthesis via salvage pathway
Organism: Streptococcus agalactiae serotype V (strain ATCC BAA-611 / 2603 V/R)

Class: Pyrimidine metabolism

Sub-pathway: CTP from cytidine
Step 1 of 3: Uridine kinase, gene udk (SAG0826), UniProt Q8E0A8, EC 2.7.1.48
  uridine + ATP = UMP + ADP + H(+) [RHEA:16825]
  cytidine + ATP = CMP + ADP + H(+) [RHEA:24674]
  Location: Cytoplasm
  Evidence for the pathway: by sequence model
